RHEA:45308: prostaglandin D2-ethanolamide + NADPH + H(+) = 11beta-prostaglandin F2-ethanolamide + NADP(+)

Left side:
- prostaglandin D2-ethanolamide [prostaglandin D2 ethanolamide]: CHEBI:85174; formula C22H37NO5, charge 0; SMILES CCCCC[C@H](O)/C=C/[C@H]1C(=O)C[C@H](O)[C@@H]1C/C=C\CCCC(=O)NCCO
- NADPH [NADPH(4−)]: CHEBI:57783; formula C21H26N7O17P3, charge -4; SMILES NC(=O)C1=CN([C@@H]2O[C@H](COP(=O)([O-])OP(=O)([O-])OC[C@H]3O[C@@H](n4cnc5c(N)ncnc54)[C@H](OP(=O)([O-])[O-])[C@@H]3O)[C@@H](O)[C@H]2O)C=CC1
- H(+) [hydron]: CHEBI:15378; formula H, charge 1; SMILES [H+]
Right side:
- 11beta-prostaglandin F2-ethanolamide [11β-prostaglandin F2α ethanolamide]: CHEBI:85175; formula C22H39NO5, charge 0; SMILES CCCCC[C@H](O)/C=C/[C@@H]1[C@@H](C/C=C\CCCC(=O)NCCO)[C@@H](O)C[C@@H]1O
- NADP(+) [NADP(3−)]: CHEBI:58349; formula C21H25N7O17P3, charge -3; SMILES NC(=O)c1ccc[n+]([C@@H]2O[C@H](COP(=O)([O-])OP(=O)([O-])OC[C@H]3O[C@@H](n4cnc5c(N)ncnc54)[C@H](OP(=O)([O-])[O-])[C@@H]3O)[C@@H](O)[C@H]2O)c1
Reaction SMILES (left to right): CCCCC[C@H](O)/C=C/[C@H]1C(=O)C[C@H](O)[C@@H]1C/C=C\CCCC(=O)NCCO.NC(=O)C1=CN([C@@H]2O[C@H](COP(=O)([O-])OP(=O)([O-])OC[C@H]3O[C@@H](N4C=NC5=C4N=CN=C5N)[C@H](OP(=O)([O-])[O-])[C@@H]3O)[C@@H](O)[C@H]2O)C=CC1.[H+]>>CCCCC[C@H](O)/C=C/[C@@H]1[C@@H](C/C=C\CCCC(=O)NCCO)[C@@H](O)C[C@@H]1O.NC(=O)C1=CC=C[N+]([C@@H]2O[C@H](COP(=O)([O-])OP(=O)([O-])OC[C@H]3O[C@@H](N4C=NC5=C4N=CN=C5N)[C@H](OP(=O)([O-])[O-])[C@@H]3O)[C@@H](O)[C@H]2O)=C1
Status: approved, chemically balanced.

Enzymes curated in Swiss-Prot (3 proteins, 3 organisms):
- Homo sapiens (Human): AKR1C3, Aldo-keto reductase family 1 member C3 (P42330; physiological direction left-to-right; experimental; PMID:15047184)
- Bos taurus (Bovine): AKR1C3, Aldo-keto reductase family 1 member C3 (P05980; physiological direction left-to-right; by similarity)
- Pongo abelii (Sumatran orangutan) (Pongo pygmaeus abelii): AKR1C3, Aldo-keto reductase family 1 member C3 (Q5R7C9; physiological direction left-to-right; by similarity)

Literature: PMID:15047184
